NRIP1 (nuclear receptor interacting protein 1)
Homo sapiens, CollecTRI

Content: signed transcription factor to target gene interactions collected from curated and text-mined resources

Activated targets (1):
- SLC7A1 (solute carrier family 7 member 1): TRRUST; PMID 17056252

Repressed targets (2):
- PPARD (peroxisome proliferator activated receptor delta): GOA; PMID 15001550
- PPARA (peroxisome proliferator activated receptor alpha): GOA; PMID 15001550
